CMP-3-deoxy-D-manno-octulosonate biosynthesis in Salmonella newport (strain SL254)

Class: Nucleotide-sugar biosynthesis

Sub-pathway: CMP-3-deoxy-D-manno-octulosonate from 3-deoxy-D-manno-octulosonate and CTP
Step 1 of 1: 3-deoxy-manno-octulosonate cytidylyltransferase, gene kdsB (SNSL254_A1021), UniProt B4T152, EC 2.7.7.38
  3-deoxy-alpha-D-manno-oct-2-ulosonate + CTP = CMP-3-deoxy-beta-D-manno-octulosonate + diphosphate [RHEA:23448]
  Location: Cytoplasm
  Function: Activates KDO (a required 8-carbon sugar) for incorporation into bacterial lipopolysaccharide in Gram-negative bacteria.
  Evidence for the pathway: by sequence model
